Organism: Homo sapiens

Regulation collected from pathway and interaction resources:
EGR1 (Early growth response protein 1) regulates transcription of [this gene product] [TransmiR; PMID 20811575]
TWIST1 (Twist-related protein 1) regulates transcription of [this gene product] [TransmiR; PMID 22983574]
YY1 (Transcriptional repressor protein YY1) represses transcription of [this gene product] [TransmiR; PMID 26821827]

Target: hsa-miR-10a-5p
Identifier: MIMAT0000253